Heme O biosynthesis in Cytophaga hutchinsonii (strain ATCC 33406 / DSM 1761 / CIP 103989 / NBRC 15051 / NCIMB 9469 / D465)

Class: Porphyrin-containing compound metabolism

Sub-pathway: heme O from protoheme
Step 1 of 1: Protoheme IX farnesyltransferase, gene ctaB (CHU_2204), UniProt Q11SZ7, EC 2.5.1.141
  heme b + (2E,6E)-farnesyl diphosphate + H2O = Fe(II)-heme o + diphosphate [RHEA:28070]
  Location: Cell inner membrane; Multi-pass membrane protein
  Evidence for the pathway: by sequence model
